Organism: Homo sapiens

Ligands in cell-cell communication lists:
- ANXA1 (Annexin A1): listed by CellChatDB (via LIANA), CellChatDB v2, LIANA consensus; ANNEXIN signalling; secreted signaling; PMID 22610094

Receptor: FPR2+FPR3